citramalate CoA-transferase
Rhea reaction RHEA:17621

Enzyme classification: EC 2.8.3.11, citramalate CoA-transferase
Equation: citramalate + acetyl-CoA = (3S)-citramalyl-CoA + acetate
Left side:
- citramalate [citramalate(2−)]: CHEBI:13997; formula C5H6O5, charge -2; SMILES CC(O)(CC(=O)[O-])C(=O)[O-]
- acetyl-CoA [acetyl-CoA(4−)]: CHEBI:57288; formula C23H34N7O17P3S, charge -4; SMILES CC(=O)SCCNC(=O)CCNC(=O)[C@H](O)C(C)(C)COP(=O)([O-])OP(=O)([O-])OC[C@H]1O[C@@H](n2cnc3c(N)ncnc32)[C@H](O)[C@@H]1OP(=O)([O-])[O-]
Right side:
- (3S)-citramalyl-CoA [(3S)-citramalyl-CoA(5−)]: CHEBI:58668; formula C26H37N7O20P3S, charge -5; SMILES CC(C)(COP(=O)([O-])OP(=O)([O-])OC[C@H]1O[C@@H](n2cnc3c(N)ncnc32)[C@H](O)[C@@H]1OP(=O)([O-])[O-])[C@@H](O)C(=O)NCCC(=O)NCCSC(=O)C[C@](C)(O)C(=O)[O-]
- acetate: CHEBI:30089; formula C2H3O2, charge -1; SMILES CC(=O)[O-]
Reaction SMILES (left to right): CC(O)(CC(=O)[O-])C(=O)[O-].CC(=O)SCCNC(=O)CCNC(=O)[C@H](O)C(C)(C)COP(=O)([O-])OP(=O)([O-])OC[C@H]1O[C@@H](N2C=NC3=C2N=CN=C3N)[C@H](O)[C@@H]1OP(=O)([O-])[O-]>>CC(C)(COP(=O)([O-])OP(=O)([O-])OC[C@H]1O[C@@H](N2C=NC3=C2N=CN=C3N)[C@H](O)[C@@H]1OP(=O)([O-])[O-])[C@@H](O)C(=O)NCCC(=O)NCCSC(=O)C[C@](C)(O)C(=O)[O-].CC(=O)[O-]
Status: approved, chemically balanced.
Gene Ontology function: GO:0047775 citramalate CoA-transferase activity
Cross-references: MetaCyc CITRAMALATE-COA-TRANSFERASE-RXN; KEGG R02955

Literature: PMID:923590
